glutamine degradation I (GLUTAMINDEG-PWY)

Organism: Pseudomonas aeruginosa PAO1
Source: PAMDB

Proteins
Glutamate synthase [NADPH] large chain (gltB, PA5036); Glutamate synthase [NADPH] small chain (gltD, PA5035); Carbamoyl-phosphate synthase small chain (carA, PA4758); Carbamoyl-phosphate synthase large chain (carB, PA4756); GMP synthase [glutamine-hydrolyzing] (guaA, PA3769); probable glutamine amidotransferase (PA3459); probable glutamine amidotransferase (PA0531); probable glutamine amidotransferase pauD1 (spuA, PA0297); CTP synthase (pyrG, PA3637); probable asparagine synthetase (PA2084); Glutaminase 2 (glsA2, PA1638); L-asparaginase 2 (ansB, PA1337)

Metabolites
H2O; L-glutamine; L-glutamate; ammonium

Reactions of these enzymes among the pathway's metabolites
1. L-glutamine + H2O => L-glutamate + ammonium; enzyme: probable glutamine amidotransferase (PA3459)